A lipid-related gene of Danio rerio (LIPID MAPS Proteome Database).

Similarity: Contains PIPK domain.
GO function: 1-phosphatidylinositol-4-phosphate 5-kinase activity (IMP)
GO process: phosphatidylinositol phosphorylation (IMP)
Domains: Phosphatidylinositol-4-phosphate 5-kinase; Phosphatidylinositol-4-phosphate 5-kinase, C-terminal; Phosphatidylinositol-4-phosphate 5-kinase, N-terminal domain; Phosphatidylinositol-4-phosphate 5-kinase, core; Phosphatidylinositol-4-phosphate 5-kinase, core, subgroup

The entry described above is pip4k2aa, phosphatidylinositol-5-phosphate 4-kinase, type II, alpha a (Danio rerio).